Sp2 (MGI:MGI:1926162)
Organism: Mus musculus
Type: Gene Ontology causal activity model

Annotated activities:
- Sp2 has DNA binding [sequence similarity: PMID 15820306]
- Sp2 acts causally upstream of or within in utero embryonic development [mutant phenotype: PMID 20221402]
- Sp2 acts causally upstream of or within embryonic organ development [mutant phenotype: PMID 20221402]
- Sp2 acts causally upstream of or within circulatory system development [mutant phenotype: PMID 20221402]
- Sp2 acts causally upstream of or within multicellular organism growth [mutant phenotype: PMID 20221402]
- Sp2 acts causally upstream of or within fibroblast proliferation [mutant phenotype: PMID 20221402]